CHERP: innate immunity interactions
Curated in InnateDB. Organism: Homo sapiens.

- BMI1 interacts with CHERP (physical association). coimmunoprecipitation, epithelial cell, prostate gland, PMID 24457600; affinity chromatography technology, PMID 24457600
- Phosphorylation of CHERP by SRPK1 (phosphorylation reaction; SRPK1 as enzyme, CHERP as enzyme target). protein kinase assay, PMID 23602568
- ZRSR2 interacts with CHERP (physical association). anti tag coimmunoprecipitation, epithelial cell, embryonic kidney cell line, PMID 26186194